Curated chemical-gene interactions, Comparative Toxicogenomics Database
Organism: Cavia porcellus

The compound analog binds to protein:
- SIGMAR1 (PMID 9352539)

Compound: Piperidines (MeSH D010880)
